MNXR140374: reaction in the MetaNetX namespace

Reaction: isorhamnetin 3-O-(6"-O-4-coumaroyl)-glucoside + CoA = (E)-4-coumaroyl-CoA + isorhamnetin 3-O-beta-D-glucopyranoside
Mass and charge balanced.
Compounds:
- isorhamnetin 3-O-(6"-O-4-coumaroyl)-glucoside (MNXM114520; metacycM:CPD-14980), C31H28O14, charge 0, SMILES COC1=CC(C2=C(O[C@@H]3O[C@H](COC(=O)/C=C/C4=CC=C(O)C=C4)[C@@H](O)[C@H](O)[C@H]3O)C(=O)C3=C(O)C=C(O)C=C3O2)=CC=C1O
- CoA (MNXM727276; chebi:57287), C21H32N7O16P3S, charge -4, SMILES CC(C)(COP(=O)([O-])OP(=O)([O-])OC[C@H]1O[C@@H](N2C=NC3=C2N=CN=C3N)[C@H](O)[C@@H]1OP(=O)([O-])[O-])[C@@H](O)C(=O)NCCC(=O)NCCS
- (E)-4-coumaroyl-CoA (MNXM1363816; chebi:85008), C30H38N7O18P3S, charge -4, SMILES CC(C)(COP(=O)([O-])OP(=O)([O-])OC[C@H]1O[C@@H](N2C=NC3=C2N=CN=C3N)[C@H](O)[C@@H]1OP(=O)([O-])[O-])[C@@H](O)C(=O)NCCC(=O)NCCSC(=O)/C=C/C1=CC=C(O)C=C1
- isorhamnetin 3-O-beta-D-glucopyranoside (MNXM527533; chebi:75750), C22H22O12, charge 0, SMILES COC1=C(O)C=CC(C2=C(O[C@@H]3O[C@H](CO)[C@@H](O)[C@H](O)[C@H]3O)C(=O)C3=C(C=C(O)C=C3O)O2)=C1
EC numbers: 2.3.1

The same reaction in each source database:
- MetaCyc RXN-13979: isorhamnetin 3-O-glucoside + (E)-4-coumaroyl-CoA => CPD-14980 + coenzyme A
- ModelSEED rxn43469: 4-Coumaroyl-CoA + isorhamnetin 3-O-glucoside = CoA + cpd34883
